Automatic matches of the figure's words to Homo sapiens gene names (unchecked): FBH1, SRS2, PCNA, SKP1, RAD18

Caption: Model for SCF-mediated regulation of hFBH1 and Srs2 turnover in response to DNA damage. The F-box domain of hFBH1 forms an SCF ubiquitin ligase that controls hFBH1 DNA damage-induced turnover. In budding yeast under unperturbed conditions, Srs2 is recruited by sumoylated PCNA, and in response to DNA damage, the conserved Rad6/Rad18/Rad5/Ubc13 PRR pathway triggers K63 ubiquitylation of PCNA. PCNA ubiquitylation stimulates the recruitment of a putative SCF complex that, as in the case of the hFBH1 F-box domain, enhances Srs2 turnover. In addition to its role in monoubiquitylating PCNA, Rad6, by promoting the modification of another unknown target(s), aids hFBH1 and Srs2 recombination functions. Increased hFBH1 and Srs2 turnover might lead to the stimulation of recombinational repair of DNA lesions.
Paper: The Human F-Box DNA Helicase FBH1 Faces Saccharomyces cerevisiae Srs2 and Postreplication Repair Pathway Roles . Irene Chiolo, et al. Mol Cell Biol. 2007 Nov;27(21):7439-7450. PMC2169053, F6
Pathway figure: Model for SCF-mediated regulation of hFBH1 and Srs2 turnover in response to DNA damage
